pro-diazepam
Macaca fascicularis, Comparative Toxicogenomics Database, MeSH C065249

Interactions in context:
- [asoxime chloride analog co-treated with Atropine co-treated with pro-diazepam analog] inhibits the reaction [S-(N,N-diethylaminoethyl) isobutyl methylphosphothiolate results in decreased activity of ACHE protein] (PMID 30218682)
- [asoxime chloride analog co-treated with Atropine co-treated with pro-diazepam analog] inhibits the reaction [S-(N,N-diethylaminoethyl) isobutyl methylphosphothiolate results in decreased activity of BCHE protein] (PMID 30218682)
